MNXR202030: lipopolysaccharide heptosyltransferase II

Reaction: ADP-L-glycero-beta-D-manno-heptose (MNXM1108522) + an L-alpha-D-Hep-(1->5)-[alpha-Kdo-(2->4)]-alpha-Kdo-(2->6)-lipid A (MNXM1561200) = an L-alpha-D-Hep-(1->3)-L-alpha-D-Hep-(1->5)-[alpha-Kdo-(2->4)]-alpha-Kdo-(2->6)-lipid A (MNXM1561201) + H(+) (MNXM1) + ADP (MNXM40333)
Mass and charge balanced.
EC numbers: 2.4.99.24 (lipopolysaccharide heptosyltransferase II)

The same reaction in each source database:
- Rhea 74071: an L-alpha-D-Hep-(1->5)-[alpha-Kdo-(2->4)]-alpha-Kdo-(2->6)-lipid A + ADP-L-glycero-beta-D-manno-heptose = an L-alpha-D-Hep-(1->3)-L-alpha-D-Hep-(1->5)-[alpha-Kdo-(2->4)]-alpha-Kdo-(2->6)-lipid A + ADP + H(+)
